One subsystem of Published model mus_musculus, a genome-scale metabolic model of an organism that the file does not name: 4 reactions.
The model file names no subsystems; reactions are grouped by the subsystem or pathway that their identifiers have in BiGG, VMH, KEGG or MetaCyc, so a group may be only a fragment of its pathway.

reaction | equation | compartment | EC | gene rule | PMID
beta-Carotene:oxygen 15,15'-oxidoreductase (bond-cleaving) | Oxygen + beta-Carotene -> 2 Retinal | cytosol | - | - | -
retinal:NAD+ oxidoreductase | H2O + Retinal -> NADH + H+ + Retinoate | cytosol | - | - | -
Retinol:NAD+ oxidoreductase | Retinol <-> NADH + H+ + Retinal | cytosol | - | - | -
11-cis-Retinol:NAD+ oxidoreductase | 11-cis-Retinol <-> NADH + H+ + 11-cis-Retinal | cytosol | - | - | -

Subsystem: Retinol metabolism